Organism: Mus musculus

Components:
Brpf1 (UniProt A0A0N4SUT9)
Meaf6 (Chromatin modification-related protein MEAF6, UniProt Q2VPQ9)
Kat6a (Histone acetyltransferase KAT6A, UniProt Q8BZ21)
Ing5 (Inhibitor of growth protein 5, UniProt Q9D8Y8)

EC: 2.3.1.48
Evidence: biological system reconstruction evidence based on inference from background scientific knowledge used in manual assertion (ECO:0005547)

Complex: MOZ1 histone acetyltransferase complex
Complex Portal accession: CPX-800
Also called: Br140:Ing5:Kat6a:Meaf6 complex; Brpf1:Ing5:Kat6a:Cenp-28 complex; Brpf1:Ing5:Kat6a:Eaf6 complex; Brpf1:Ing5:Moz:Meaf6 complex; Brpf1:Ing5:Myst3:Meaf6 complex; Brpf1:Ing5:Runxbp2:Meaf6 complex; Brpf1:Ing5:Znf220:Meaf6 complex; MOZ HAT complex

Regulates chromatin modification and structure via histone acetylation. The MOZ1 complex is a histone H4-specific acetyltransferase which acetylates free histones H3, H4, H2A and H2B and has been shown to control expression of HOX genes. The complex is a strong co-activator of the RUNX transcription factors, the master regulators of hematopoiesis and is required for the development and maintenance of hematopoietic stem cells.

Properties: The Brpf1 subunit acts as a scaffold protein for this complex. The Ing5 subunit has a PHD-type zinc finger that mediates binding to histone H3 methylated at lysine 4 (H3K4me3), which appears to stimulate the activity of this complex. Histone acetylation by Kat6a increases the affinity of the MOZ HAT complex for chromatin through binding of the Brpf1 bromodomain and Kat6a PHD12 to the acetyllysine modifications, thus creating a positive feedback loop, increasing acetylation of chromatin and up-regulating gene expression.

Gene Ontology: regulation of transcription, DNA-templated (GO:0006355); nucleus (GO:0005634); histone acetyltransferase activity (GO:0004402); regulation of developmental process (GO:0050793); MOZ/MORF histone acetyltransferase complex (GO:0070776); regulation of hemopoiesis (GO:1903706)